Organisms with evidence: Pseudomonas protegens Pf-5
Source: MetaCyc
The source copy stores no step order; order and directions below are inferred from shared metabolites.

Steps:
1. a 7-(4,5-dichloro-1H-pyrrol-2-yl)-3,5-dihydroxy-7-oxoheptanoyl-[PltL prolyl-carrier protein] => 2-(4,5-dichloro-1H-pyrrole-2-carbonyl)phenol + a holo-[L-prolyl-carrier protein] + 2 H2O (EC 3.1.2.-)
   enzyme: S-[peptidyl-carrier protein] thioesterase, gene not recorded
   follows step 6
2. L-proline + ATP + H+ => (L-prolyl)adenylate + diphosphate
   enzyme: L-proline--[PltL peptidyl-carrier protein] ligase [Pseudomonas protegens], encoded by pltF (PFL_2792)
3. (L-prolyl)adenylate + a holo-[L-prolyl-carrier protein] => an L-prolyl-[peptidyl-carrier protein] + AMP + H+
   enzyme: L-proline-[L-prolyl-carrier protein] ligase, gene not recorded
   follows step 1
4. an L-prolyl-[peptidyl-carrier protein] + 2 oxidized electron-transfer flavoprotein + H+ => a 1H-pyrrole-2-carbonyl-[peptidyl-carrier protein] + 2 reduced electron-transfer flavoprotein (EC 1.3.8.14)
   enzyme: L-prolyl-[peptidyl-carrier protein] dehydrogenase, gene not recorded
5. a 1H-pyrrole-2-carbonyl-[peptidyl-carrier protein] + 2 chloride + 2 oxygen + 2 FADH2 => 4,5-dichloro-1H-pyrrole-2-carbonyl-[peptidyl-carrier protein] + 4 H2O + 2 FAD (EC 1.14.19.56)
   enzyme: 1H-pyrrole-2-carbonyl-[peptidyl-carrier protein] chlorinase, gene not recorded
6. 4,5-dichloro-1H-pyrrole-2-carbonyl-[peptidyl-carrier protein] + 3 malonyl-CoA + 2 NADPH + 5 H+ => a 7-(4,5-dichloro-1H-pyrrol-2-yl)-3,5-dihydroxy-7-oxoheptanoyl-[PltL prolyl-carrier protein] + 3 coenzyme A + 3 CO2 + 2 NADP+ (EC 2.3.1.-)
   enzyme: pyrrolomysin polyketide synthase, gene not recorded
7. 2-(4,5-dichloro-1H-pyrrole-2-carbonyl)phenol + 2 chloride + 2 FADH2 + 2 oxygen => pyrrolomycin C + 2 FAD + 4 H2O (EC 1.14.19.-)
   no enzyme is linked to this step in the database
   follows step 1
8. pyrrolomycin C + nitrite + H+ => pyrrolomycin G
   no enzyme is linked to this step in the database
9. S-adenosyl-L-methionine + pyrrolomycin G => pyrrolomycin H + S-adenosyl-L-homocysteine + H+ (EC 2.1.1.-)
   enzyme: pyrrolomycin G O-methyltranferase, gene not recorded
10. pyrrolomycin H + 2 reduced ferredoxin [iron-sulfur] cluster + oxygen + 2 H+ => dioxapyrrolomycin + 2 oxidized ferredoxin [iron-sulfur] cluster + 2 H2O (EC 1.14.15.-)
   enzyme: dioxapyrrolomycin synthase, gene not recorded
11. pyrrolomycin G => pyrrolomycin B
   no enzyme is linked to this step in the database
   follows step 8
12. pyrrolomycin B => pyrrolomycin A + 4,6-dichloro-2-methylphenol
   no enzyme is linked to this step in the database
13. pyrrolomycin C + chloride + FADH2 + oxygen => pyrrolomycin D + FAD + 2 H2O (EC 1.14.19.-)
   no enzyme is linked to this step in the database
   follows step 7
14. S-adenosyl-L-methionine + pyrrolomycin D => pyrrolomycin J + S-adenosyl-L-homocysteine + H+ (EC 2.1.1.-)
   enzyme: pyrrolomycin D O-methyltranferase, gene not recorded

Genes (1): pltF

The pathway described above is: pyrrolomycin biosynthesis

Identifier: PWY-8210
Pathway class: Halogenated Aromatic Compound Biosynthesis
Expected taxonomic range: Bacteria
